Text mining of the figure suggests these Homo sapiens genes: COL3A1, COL1A1, RHO, SMAD4, SMAD2, SMAD3, MMP9, TGFBI, IL6, ACE, NLRP3, MTOR

Caption: Overview of the molecular mechanisms of skeletal muscle fibrosis. This figure summarizes the key signaling pathways and molecular regulatory networks involved in skeletal muscle fibrogenesis. Major mechanisms include: activation of the canonical TGF-β/Smad pathway and its crosstalk with the YAP/TAZ mechanosignaling pathway; fibrosis promotion through inflammatory and immune responses, such as macrophage polarization and oxidative stress; epigenetic regulation of fibrotic gene expression by miRNAs and lncRNAs; as well as the involvement of other pathways including Myostatin. Together, these processes drive excessive ECM deposition and lead to loss of muscle function
Paper: Molecular mechanisms of skeletal muscle fibrosis and potential targeted therapeutic strategies. Jiahuan Gong, et al. Front Immunol. 2026 Jan 30;17(NA). PMC12900751, F1
Pathway figure: Molecular mechanisms of skeletal muscle fibrosis
